Automatic matches of the figure's words to Homo sapiens gene names (unchecked): HPSE, CRH, POMC, SCN10A, SNRPG, SAMD4A, CORT, TFPI

Caption: Schematic diagram depicting major neuroendocrine and autonomic pathways regulating secondary immune organs. This diagram illustrates the primary neuroendocrine and autonomic pathways involved in the regulation of secondary immune organs. The neuroendocrine pathways include: (1) The hypothalamic-pituitary-adrenal (HPA) axis, and (2) The sympatho-adrenal medullary (SAM) axis. The autonomic pathways consist of two “hardwired” circuits: (3) The sympathetic nervous system (SNS), and (4) The parasympathetic nervous system (PaSNS). In the HPA axis, corticotropin-releasing hormone (CRH) is secreted by hypothalamic neurons that project to the anterior pituitary. CRH stimulates the release of adrenocorticotropic hormone (ACTH), which in turn triggers the secretion of corticosterone (CORT) into the bloodstream. Circulating CORT has systemic effects, including modulation of secondary immune organs such as the spleen, LNs, and gut-associated lymphoid tissue (GALT). In the SAM axis, preganglionic sympathetic neurons release acetylcholine (Ach) in the adrenal medulla, stimulating the release of catecholamines, predominantly epinephrine (EPI) and, to a lesser extent, norepinephrine (NE), into the bloodstream. These circulating catecholamines (e.g., CORT in the HPA axis) have widespread effects, potentiating the activity of sympathetic nerves by activating adrenergic receptors in visceral organs. The SNS circuit to the spleen and LNs operates as a two-neuron chain. Preganglionic cholinergic sympathetic neurons synapse with postganglionic neurons, whose terminals innervate the spleen and LNs. Postganglionic neurons primarily release NE, which binds to adrenergic receptors expressed on immune cells, vasculature, and connective tissue in secondary lymphoid organs. In the spleen, the predominant adrenergic receptor subtype is the β2-adrenergic receptor (β2AdrR), and its activation regulates the immune cells' responses. Similarly, the PaSNS also follows a two-neuron chain structure. Preganglionic neurons, originating in the brainstem (medulla), exit the CNS as cranial nerves and synapse on postganglionic neurons embedded in visceral organs, particularly in the gut. Although there is no conclusive evidence that the PaSNS directly innervates the spleen, the vagus nerve influences splenic immune responses indirectly, likely through its connections to the celiac ganglion (CG), where vagal and sympathetic preganglionic fibers converge. Abbreviations: SG, sympathetic ganglia (also classified as inferior cervical ganglion); SMG, superior mesenteric ganglion; AG, adrenal gland
Paper: Targeted spleen modulation: a novel strategy for next-generation disease immunotherapy. Wei Dong, et al. Theranostics. 2025;15(10). PMC11984396, F5
Pathway figure: Schematic diagram depicting major neuroendocrine and autonomic pathways regulating secondary immune organs
